Putative targets of down-regulated miRNAs in SHH MB CSC enriched pathways, include (A) pathways in cancer and (B) PI3K-Akt pathway
Sonic Hedgehog Medulloblastoma Cancer Stem Cells Mirnome and Transcriptome Highlight Novel Functional Networks. Agnese Po, et al. Int J Mol Sci. 2018 Aug;19(8):2326. PMC6121264, F6

Automatic matches of the figure's words to Homo sapiens gene names (unchecked): GRB2, MYC, EGFR, CTNNB1, RAC1, CTNNA1, RHEB
